Modeling the fission yeast cell cycle: Quantized cycle times in wee1- cdc25Delta mutant cells (CellML model, repository ModelEngineering/ExplorerSB)

Publication: PMID 10884416

This CellML version of the model has been checked in COR and PCEnv and the model runs to produce results for the first cycle as in figure 2 of the published paper but does not display stable oscillations. The 'switches' described in Table 1 of the paper have not been implemented in this CellML description. Units have been checked and are consistent.
ABSTRACT: A detailed mathematical model for the fission yeast mitotic cycle is developed based on positive and negative feedback loops by which Cdc13/Cdc2 kinase activates and inactivates itself. Positive feedbacks are created by Cdc13/Cdc2-dependent phosphorylation of specific substrates: inactivating its negative regulators (Rum1, Ste9 and Wee1/Mik1) and activating its positive regulator (Cdc25). A slow negative feedback loop is turned on during mitosis by activation of Slp1/anaphase-promoting complex (APC), which indirectly re-activates the negative regulators, leading to a drop in Cdc13/Cdc2 activity and exit from mitosis.
The model explains how fission yeast cells can exit mitosis in the absence of Ste9 (Cdc13 degradation) and Rum1 (an inhibitor of Cdc13/Cdc2). We also show that, if the positive feedback loops accelerating the G2/M transition (through Wee1 and Cdc25) are weak, then cells can reset back to G2 from early stages of mitosis by premature activation of the negative feedback loop. This resetting can happen more than once, resulting in a quantized distribution of cycle times, as observed experimentally in wee1 - cdc25delta mutant cells. Our quantitative description of these quantized cycles demonstrates the utility of mathematical modeling, because these cycles cannot be understood by intuitive arguments alone.
The complete original paper reference is cited below:
Modeling the fission yeast cell cycle: Quantized cycle times in wee12- cdc25 mutant cells, Akos Sveiczer, Attila Csikasz-Nagi, Bela Gyorffy, John J. Tyson, and Bela Novak, 2000, PNAS , 97, 7865-7870. (A PDF version of the article is available to subscribers on the journal website.) PubMed ID: 10884416

Component MPF
  values: MPF = 0
  d(MPF)/dtime = k1 * mass - k2 * MPF - kwee * MPF + kc25 * preMPF - kj * MPF * (Rum1 + Rum1P) + kjr * (CR + CRP) + k6_ * CR + (k6_ + k6) * CRP
Component preMPF
  values: preMPF = 1
  d(preMPF)/dtime = kwee * MPF - kc25 * preMPF - k2 * preMPF
Component Ste9
  values: Ste9 = 0, Jste9r = 0.01, Jste9 = 0.01
  d(Ste9)/dtime = (kste9r_ + kste9r * PP) * (1 - Ste9) / (Jste9r + 1 - Ste9) - kste9 * (MPF_a + SK * mass) * Ste9 / (Jste9 + Ste9)
Component Mik1
  values: Mik1 = 0, Jmikr = 0.15, Jmik = 0.15
  d(Mik1)/dtime = (ks + kmr_ + kmr * PP) * (1 - Mik1) / (Jmikr + 1 - Mik1) - km * MPF_a * Mik1 / (Jmik + Mik1)
Component Wee1
  values: Wee1 = 0, Jweer = 0.2, Jwee = 0.2
  d(Wee1)/dtime = (kwr_ + kwr * PP) * (1 - Wee1) / (Jweer + 1 - Wee1) - kw * MPF_a * Wee1 / (Jwee + Wee1)
Component Cdc25
  values: Cdc25 = 0, J25 = 0.05, J25r = 0.05
  d(Cdc25)/dtime = k25 * MPF_a * (1 - Cdc25) / (J25 + 1 - Cdc25) - (k5 + k25r_ + k25r * PP) * Cdc25 / (J25r + Cdc25)
Component Slp1
  values: Slp1 = 0
  d(Slp1)/dtime = kas * MPF_a - kad * Slp1
Component Slp1_a
  values: Slp1_a = 0
  d(Slp1_a)/dtime = (kaa_ + kaa * MPF_a) * (Slp1 - Slp1_a) - (kai + kad) * Slp1_a
Component Inh
  values: Inh = 0
  d(Inh)/dtime = k3 - ki * Inh * PP + kir * PI - k4 * Inh
Component PI
  values: PI = 0.2
  d(PI)/dtime = ki * Inh * PP - kir * PI - k4 * PI
Component CRP
  values: CRP = 0
  d(CRP)/dtime = kp * (MPF_a + epsilon_p * SK * mass) * CR - (kpp_ + kpp * PP) * CRP + kj * MPF * Rum1P - kjr * CRP - k2c * CRP - (k6_ + k6) * CRP
Component CR
  values: CR = 0
  d(CR)/dtime = kj * MPF * Rum1 - kjr * CR - k2c * CR - k6_ * CR - kp * (MPF_a + epsilon_p * SK * mass) * CR + (kpp_ + kpp * PP) * CRP
Component Rum1
  values: Rum1 = 0
  d(Rum1)/dtime = k5 - k6_ * Rum1 - kp * (MPF_a + epsilon_p * SK * mass) * Rum1 + (kpp_ + kpp * PP) * Rum1P - kj * MPF * Rum1 + kjr * CR + k2c * CR
Component Rum1P
  values: Rum1P = 0
  d(Rum1P)/dtime = kp * (MPF_a + epsilon_p * SK * mass) * Rum1 - (kpp_ + kpp * PP) * Rum1P - (k6_ + k6) * Rum1P - kj * MPF * Rum1P + kjr * CRP + k2c * CRP
Component mass
  values: mass = 1, mu = 0.00462 first order rate constant
  d(mass)/dtime = mu * mass
Component R_dna
  values: R_dna = 1, K = 0.06, Y = 0
  d(R_dna)/dtime = K * 1 / (1 + Y * MPF_a)
Component MPF_a
  MPF_a = MPF + epsilon * preMPF
Component PP
  PP = 1 - PI
Component ratio
  ratio = MPF_a / PP
Component rate_constants
  values: k1 = 0.02 first order rate constant, k3 = 0.1 first order rate constant, k5 = 0.1 first order rate constant, k6 = 5 first order rate constant, k6_ = 0.1 first order rate constant, kp = 100 first order rate constant, kpp_ = 1 first order rate constant, kpp = 100 first order rate constant, kj = 400 first order rate constant, kjr = 1 first order rate constant, kste9 = 5 first order rate constant, kste9r = 8 first order rate constant, kste9r_ = 0.03 first order rate constant, km = 1 first order rate constant, kmr = 5 first order rate constant, kmr_ = 0.01 first order rate constant, kw = 2 first order rate constant, kwr = 1 first order rate constant, kwr_ = 0.4 first order rate constant, k25 = 1 first order rate constant, k25r = 2 first order rate constant, k25r_ = 0.4 first order rate constant, kas = 0.1 first order rate constant, kad = 0.1 first order rate constant, kaa = 0.1 first order rate constant, kaa_ = 0.01 first order rate constant, kai = 0.1 first order rate constant, ki = 50 first order rate constant, kir = 0.5 first order rate constant, ks = 0.1 first order rate constant, V2_ = 0.02 first order rate constant, V2 = 1 first order rate constant, V2c = 0.5 first order rate constant, V2c_ = 0.02 first order rate constant, Vwee = 10 first order rate constant, Vwee_ = 0.08 first order rate constant, Vmik = 2 first order rate constant, Vmik_ = 0.04 first order rate constant, V25 = 10 first order rate constant, V25_ = 0.05 first order rate constant, Vpyp = 0.07 first order rate constant, V4 = 1 first order rate constant, V4_ = 0.01 first order rate constant, Pyp3 = 1
  k2 = V2_ + V2 * Ste9
  k2c = V2c_ + V2c * Ste9
  kwee = Vwee * Wee1 + Vwee_ * (1 - Wee1) + Vmik * Mik1 + Vmik_ * (1 - Mik1)
  kc25 = V25 * Cdc25 + V25_ * (1 - Cdc25) + Vpyp * Pyp3
  k4 = V4_ + V4 * Slp1_a
Component dimensionless_constants
  values: SK = 0.018, epsilon = 0.05, epsilon_p = 0.025